Cplane1 (MGI:MGI:1920942)
Organism: Mus musculus
Type: Gene Ontology causal activity model

Annotated activities:
- Cplane1 acts causally upstream of or within roof of mouth development (occurs in primary palate) [mutant phenotype: PMID 25877302]
- Cplane1 acts causally upstream of or within cilium assembly (occurs in cerebellum) [mutant phenotype: PMID 25877302]
- Cplane1 acts causally upstream of or within cilium assembly (occurs in fibroblast) [mutant phenotype: PMID 25877302]
- Cplane1 acts causally upstream of or within cardiac septum development [mutant phenotype: PMID 25807483]
- Cplane1 acts causally upstream of or within coronary vasculature development [mutant phenotype: PMID 25807483]
- Cplane1 acts causally upstream of or within ventricular septum development (occurs in heart ventricle) [mutant phenotype: PMID 25877302]
- Cplane1 acts causally upstream of or within cilium assembly (occurs in collecting duct) [mutant phenotype: PMID 25877302]
- Cplane1 acts causally upstream of or within establishment of planar polarity (occurs in fibroblast) [mutant phenotype: PMID 25877302]
- Cplane1 acts causally upstream of or within embryonic digit morphogenesis (occurs in limb) [mutant phenotype: PMID 25877302]
- Cplane1 acts causally upstream of or within protein localization to ciliary transition zone (occurs in fibroblast; primary input Nphp1) [mutant phenotype: PMID 25877302]
- Cplane1 acts causally upstream of or within kidney development (occurs in metanephros) [mutant phenotype: PMID 25877302]
- Cplane1 acts causally upstream of or within cerebellum development (occurs in cerebellum) [mutant phenotype: PMID 25877302]
- Cplane1 acts causally upstream of or within protein localization to ciliary transition zone (occurs in fibroblast; primary input Cep290) [mutant phenotype: PMID 25877302]
- Cplane1 acts causally upstream of or within heart development (occurs in heart) [mutant phenotype: PMID 25877302]
- Cplane1 has protein binding; input Wdpcp [physical interaction: PMID 27158779]
- Cplane1 has protein binding; input Intu [physical interaction: PMID 27158779]
- Cplane1 has protein binding; input Fuz [physical interaction: PMID 27158779]
Other statements:
- Cplane1 (located in ciliary transition zone (part of kidney collecting duct cell)) [direct assay: PMID 25877302]